Pathway figure: PD-L1 on either tumor cells or host immune cells is proposed to function in preventing T cell-mediated tumor killing
Paper: Tumor cells versus host immune cells: whose PD-L1 contributes to PD-1/PD-L1 blockade mediated cancer immunotherapy?. Fei Tang, et al. Cell Biosci. 2018;8:34. PMC5930423, F1
Candidate Homo sapiens genes, from OCR of the figure and alias matching: APP, SUCLA2, PDCD1, RPL17, CD274

Caption: PD-L1 on either tumor cells or host immune cells is proposed to function in preventing T cell-mediated tumor killing. PD-1 is highly expressed in exhausted effector T cells. PD-L1 is constitutively expressed in some tumors and host immune cells, and its expression can be induced or maintained by many factors. PD-1-PD-L1 interaction drives T cell dysfunction, which results in a weaker tumor killing ability in effector T cells. Therefore, anti-PD-1/PD-L1 antibodies-mediated specific blockade of the PD-1/PD-L1 pathway can enhance antitumor immunity
